Reaction: 2 NAD+ + H2O + Malondialdehyde <-> Unknown + 2 NADH + H+ (SABIO-RK)
MetaNetX Reaction: MNXR133350

Homo sapiens: retinal dehydrogenase (EC 1.2.1.36), ALDH1A1 (P00352). Source: Human ocular aldehyde dehydrogenase isozymes: distribution and properties as major soluble proteins in cornea and lens (PMID 9723161).
  - Malondialdehyde + NAD+ + H2O => H+ + NADH + Unknown; tissue cornea; pH 8.5; Km(Malondialdehyde) 1.5e-05 M, kcat 0.13 s^-1